MNXR101572: Myo-Inositol-1-phosphate synthase

Reaction: D-glucose 6-phosphate (MNXM1364111) = L-myo-Inositol 1-phosphate (MNXM147497)
Not balanced or not checked.
Compounds:
- D-glucose 6-phosphate (MNXM1364111; chebi:61548), C6H11O9P, charge -2, SMILES O=P([O-])([O-])OC[C@H]1OC(O)[C@H](O)[C@@H](O)[C@@H]1O
- L-myo-Inositol 1-phosphate (MNXM147497; biggM:mi1p__L)

The same reaction in each source database:
- BiGG MI1PS2 (Myo-Inositol-1-phosphate synthase): L-myo-Inositol 1-phosphate = D-Glucose 6-phosphate
